angiopoietin-related protein 2
KEGG ortholog K25359
Symbol: ANGPTL2

[Functional classification]
  KEGG Orthology (KO) > Not Included in Pathway or Brite > Unclassified: signaling and cellular processes > Signaling proteins

[Genes in model organisms]
  Homo sapiens (human): ANGPTL2
  Mus musculus (house mouse): Angptl2
  Rattus norvegicus (rat): Angptl2
  Danio rerio (zebrafish): angptl2b, angptl2a

[References]
  Kim I et al. Molecular cloning, expression, and characterization of angiopoietin-related protein. angiopoietin-related protein induces endothelial cell sprouting. J Biol Chem 274:26523-8 (1999) PMID:10473614
